MNXR161030: Phospholipase A2(C16:0,C18:2)

Reaction: Lysophosphatidyl ethanolamine(plasmodium,C16:0) + (9Z,12Z)-octadecadienoate = Phosphatidyl ethanolamine(plasmodium,C16:0,C18:2) + H2O
Not balanced or not checked.

The same reaction in each source database:
- BiGG PLA2_1_16_0_18_2 (Phospholipase A2(C16:0,C18:2)): H+ + Linoleic acid (all cis C18:2) n-6 + Lysophosphatidyl ethanolamine(plasmodium,C16:0) = H2O H2O + Phosphatidyl ethanolamine(plasmodium,C16:0,C18:2)
